Alpha-ribazole biosynthesis in Escherichia coli O139:H28 (strain E24377A / ETEC)

Class: Nucleoside biosynthesis

Sub-pathway: alpha-ribazole from 5,6-dimethylbenzimidazole
Step 1 of 2: Nicotinate-nucleotide--dimethylbenzimidazole phosphoribosyltransferase, gene cobT (EcE24377A_2273), UniProt A7ZNF5, EC 2.4.2.21
  5,6-dimethylbenzimidazole + nicotinate beta-D-ribonucleotide = alpha-ribazole 5'-phosphate + nicotinate + H(+) [RHEA:11196]
  Evidence for the pathway: by sequence model
